Data on one enzyme class from the literature (BRENDA)
Reaction: 2-(all-trans-polyprenyl)phenol + NADPH + H+ + O2 = 3-(all-trans-polyprenyl)benzene-1,2-diol + NADP+ + H2O
Substrates and products in Escherichia coli: 2-(all-trans-polyprenyl)phenol + NADPH + H+ + O2 -> 3-(all-trans-polyprenyl)benzene-1,2-diol + NADP+ + H2O [Hajj Chehade 2013]
Cofactors in Escherichia coli: FAD [Hajj Chehade 2013]
Function in Escherichia coli: physiological function (a strain deficient in ubiI has a low level of coenzyme Q and accumulates 3-octaprenyl-4-hydroxyphenol. UbiI is only implicated in aerobic Q biosynthesis. C5-hydroxylation reaction is totally abolished in a strain lacking both UbiF and UbiI. UbiI partially complements the C5-hydroxylation defect of Saccharomyces cerevisiae cells lacking COQ6) [Hajj Chehade 2013]
Variants in Escherichia coli: G301A/N303A (mutation of residues form the bottom of the isoalloxazine binding pocket, strongly impairs UbiI activity) [Hajj Chehade 2013]
Crystal structure in Escherichia coli: crystal structure of a truncated form of UbiI. Residues of the flavin binding pocket of UbiI are important for activity [Hajj Chehade 2013]
Substrates and products in Neisseria meningitidis: 2-(all-trans-polyprenyl)phenol + NADPH + H+ + O2 -> 3-(all-trans-polyprenyl)benzene-1,2-diol + NADP+ + H2O [Pelosi 2016]
Function in Neisseria meningitidis: physiological function (expression of UbiM complements C-1/C-5/C-6 hydroxylation defects in Escherichia coli. Neisseria meningitidis does not contain ubiH, ubiF, ubiI, ubiL, or coq7 genes but possesses instead a single ubiquinone hydroxylase-encoding gene, i.e. UbiM. UbiM may perform all three hydroxylation reactions of the ubiquinone biosynthetic pathway in Neisseria meningitidis) [Pelosi 2016]
Substrates and products in Neisseria meningitidis ATCC 13091: 2-(all-trans-polyprenyl)phenol + NADPH + H+ + O2 -> 3-(all-trans-polyprenyl)benzene-1,2-diol + NADP+ + H2O [Pelosi 2016]

Enzyme: EC 1.14.13.240: 2-polyprenylphenol 6-hydroxylase.
Class: Oxidoreductases > Acting on paired donors, with incorporation or reduction of molecular oxygen > With NADH or NADPH as one donor, and incorporation of one atom of oxygen into the other donor
Synonyms: 2-octaprenylphenol hydroxylase, HMPREF0602_0026, ubiI, ubiM, visC
KEGG pathways: Biosynthesis of secondary metabolites; Ubiquinone and other terpenoid-quinone biosynthesis
MetaCyc pathways: ubiquinol-10 biosynthesis (early decarboxylation); ubiquinol-7 biosynthesis (early decarboxylation); ubiquinol-8 biosynthesis (early decarboxylation); ubiquinol-9 biosynthesis (early decarboxylation)
Protein in Escherichia coli: ubiI (P25535) [Hajj Chehade 2013]
Names used in Escherichia coli: 2-octaprenylphenol hydroxylase [Hajj Chehade 2013]; ubiI [Hajj Chehade 2013]; visC [Hajj Chehade 2013]
Protein in Neisseria meningitidis: E0N696 [Pelosi 2016]
Names used in Neisseria meningitidis: HMPREF0602_0026 [Pelosi 2016]; ubiM [Pelosi 2016]
Protein in Neisseria meningitidis ATCC 13091: E0N696 [Pelosi 2016]

References:
[Hajj Chehade 2013] Hajj Chehade, M.; Loiseau, L.; Lombard, M.; Pecqueur, L.; Ismail, A.; Smadja, M.; Golinelli-Pimpaneau, B.; Mellot-Draznieks, C.; Hamelin, O.; Aussel, L.; Kieffer-Jaquinod, S.; Labessan, N.; Barras, F.; Fontecave, M.; Pierrel, F. ubiI, a new gene in Escherichia coli coenzyme Q biosynthesis, is involved in aerobic C5-hydroxylation (2013), J. Biol. Chem., 288, 20085-20092 .
[Pelosi 2016] Pelosi, L.; Ducluzeau, A.L.; Loiseau, L.; Barras, F.; Schneider, D.; Junier, I.; Pierrel, F. Evolution of ubiquinone biosynthesis multiple proteobacterial enzymes with various regioselectivities to catalyze three contiguous aromatic hydroxylation reactions (2016), mSystems, 30, e00091 .